anaerobic dimethyl sulfoxide reductase subunit B
KEGG ortholog K07307
Symbol: dmsB

Reactions catalysed:
Dimethyl sulfide + Menaquinone + H2O <=> Dimethyl sulfoxide + Menaquinol (R09501)

Pathways:
Sulfur metabolism (map00920)
Metabolic pathways (map01100)
Microbial metabolism in diverse environments (map01120)

Functional classification:
KEGG Orthology (KO) > Brite Hierarchies > Protein families: signaling and cellular processes > Transporters
Transporters > Other transporters > Transmembrane electron carriers

Genes in model organisms:
Escherichia coli K-12 MG1655: dmsB

Cross-references:
COG: COG0437
TC: 5.A.3.3.2

References:
Rothery RA et al. Interactions between the molybdenum cofactor and iron-sulfur clusters of Escherichia coli dimethylsulfoxide reductase. J Biol Chem 274:13002-9 (1999) doi:10.1074/jbc.274.19.13002
Bilous PT et al. Nucleotide sequence of the dmsABC operon encoding the anaerobic dimethylsulphoxide reductase of Escherichia coli. Mol Microbiol 2:785-95 (1988) PMID:3062312
